Reaction catalysed:
- NH4(+) + 3 NAD(+) + 2 H2O = nitrite + 3 NADH + 5 H(+)
Rhea reactions: NH4(+) + 3 NAD(+) + 2 H2O = nitrite + 3 NADH + 5 H(+) (RHEA:24628)
Cofactors recorded on its proteins: siroheme (1), [2Fe-2S] cluster (1), [4Fe-4S] cluster (1), FAD (1)
Pathways recorded on its proteins:
- Nitrogen metabolism; nitrate reduction (assimilation) (1)

Swiss-Prot proteins (5 in 4 organisms):
- Escherichia coli (strain K12): nirB (P08201), nirD (P0A9I8)
- Escherichia coli O157:H7: nirD (P0A9I9)
- Salmonella typhi: nirD (P0A230)
- Salmonella typhimurium (strain LT2 / SGSC1412 / ATCC 700720): nirD (P0A229)

This is EC 1.7.1.15, nitrite reductase (NADH).
Other names: assimilatory nitrite reductase; NADH-nitrite oxidoreductase; nitrite reductase (reduced nicotinamide adenine dinucleotide)
Class: Oxidoreductases (EC 1.-.-.-) > Acting on other nitrogenous compounds as donors (EC 1.7.-.-) > With NAD(+) or NADP(+) as acceptor (EC 1.7.1.-)
Comments:
- This prokaryotic enzyme is specific for NADH.
- In addition to catalyzing the 6-electron reduction of nitrite to ammonia, the enzyme from Escherichia coli can also catalyze the 2-electron reduction of hydroxylamine to ammonia. cf. EC 1.7.1.4.
